Ortholog: aromatic 2-oxoacid reductase
KEGG ortholog K23109
Symbol: fldH
EC: 1.1.1.110

## Reactions catalysed
- Phenyllactate + NAD+ <=> Phenylpyruvate + NADH + H+ (R01370)
- (R)-3-(4-Hydroxyphenyl)lactate + NAD+ <=> 3-(4-Hydroxyphenyl)pyruvate + NADH + H+ (R03337)
- (R)-(Indol-3-yl)lactate + NAD+ <=> Indolepyruvate + NADH + H+ (R12256)

## Pathways
- Tyrosine metabolism (map00350)
- Phenylalanine metabolism (map00360)
- Tryptophan metabolism (map00380)
- Metabolic pathways (map01100)
- Biosynthesis of secondary metabolites (map01110)

## Functional classification
- Enzymes > 1. Oxidoreductases > 1.1  Acting on the CH-OH group of donors > 1.1.1  With NAD+ or NADP+ as acceptor > 1.1.1.110  aromatic 2-oxoacid reductase

## Cross-references
- COG: COG1052
- GO: 0097256

## References
- Dickert S et al. The involvement of coenzyme A esters in the dehydration of (R)-phenyllactate to (E)-cinnamate by Clostridium sporogenes. Eur J Biochem 267:3874-84 (2000) doi:10.1046/j.1432-1327.2000.01427.x
- Dodd D et al. A gut bacterial pathway metabolizes aromatic amino acids into nine circulating metabolites. Nature 551:648-652 (2017) doi:10.1038/nature24661
